Causal activity model. Organism: Saccharomyces cerevisiae S288C.

1. activity of AAT2 [PMID 35621265]
   is causally upstream of or within negative regulation of translation in response to oxidative stress [PMID 35621265]

2. ribosomal large subunit binding, enabled by AAT2 [PMID 35621265]

Gene products: AAT2

Model: Aat2p moonlights as a translational regulator in response to oxidative stress